Reaction: H2O + Oxidized thioredoxin + dCDP <-> CDP + Reduced thioredoxin (SABIO-RK)

Escherichia coli: ribonucleoside-triphosphate reductase (EC 1.17.4.2), nrdD (P28903). Source: Human thioredoxin reactivity-structure/function relationship (PMID 2176490).
  CDP + Reduced thioredoxin => dCDP + Oxidized thioredoxin + H2O; pH 8, 30 °C; Km(Reduced thioredoxin) 2.8e-06 M, concentration(CDP) 0.002 M, concentration(unknown compound) 1e-06 M, concentration(Reduced thioredoxin) 0 to 4.5e-05 M
Lactobacillus leichmannii: ribonucleoside-triphosphate reductase (EC 1.17.4.2).
  CDP + Reduced thioredoxin => Oxidized thioredoxin + dCDP + H2O; rate law Michaelis-Menten; pH 7.3, 37 °C; concentration(Mg2+) 0.02 M, concentration(Lipoate) 0.03 M, Km(CDP) 0.000938 M, concentration(CDP) 0 to 0.0025 M, concentration(unknown compound) 2 to 4 mg/ml, concentration(ATP) 0.008 M
  CDP + Reduced thioredoxin => dCDP + H2O + Oxidized thioredoxin; rate law Michaelis-Menten; pH 7.3, 37 °C; concentration(Lipoate) 0.03 M, concentration(ATP) 0.008 M, concentration(CDP) 0 to 0.0025 M, Km(CDP) 0.00095 M, concentration(Mg2+) 0.02 M, concentration(unknown compound) 2 to 4 mg/ml